IGF2 (insulin-like growth factor 2 (somatomedin A))
Signalling relations curated in SPIKE. Organism: Homo sapiens.

Upstream: IGF2R inhibits (-) IGF2 by physical interaction [Harris 2011, PMID 20980691]
Upstream: HIF-1 activates (+) IGF2 by transcription regulation [Hirota 2002, PMID 14517667]
Upstream: EGR1 activates (+) IGF2 by transcription regulation [Thiel G 2002, PMID 12384981]
Downstream: IGF2 activates (+) IGF2R by physical interaction [Harris 2011, PMID 20980691]
Downstream: IGF2 activates (+) IGF1R by physical interaction [Harris 2011, PMID 20980691]
Interacts with: IGFBP5 (IP) [PMID 16189514]; IGFBP6 (IP) [PMID 16713569]; IGFBP4 (IP) [PMID 16189514]; IGF2R [PMID 18046459, 20980691]; VTN (IP) [PMID 16189514]; CCN3 (IP) [PMID 16189514]